# TSGA10IP
Organism: Homo sapiens
Identifier: Q3SY00
Protein name: Testis-specific protein 10-interacting protein

Regulation collected from pathway and interaction resources:
1. Binding partners, no direction known: CEP70 [HuRI, IntAct; PMID 25416956, 31515488, 32296183]; MTUS2 [HuRI, IntAct; PMID 25416956, 31515488, 32296183]

Intercellular roles and location: intracellular